acetyl-CoA:corrinoid protein O-acetyltransferase
KEGG reaction R08433

## Equation
Acetyl-CoA + Co(I) corrinoid protein + H+ <=> CO + Methyl-Co(III) corrinoid protein + CoA

## Compounds
CoA (C00010, C21H36N7O16P3S)
Acetyl-CoA (C00024, C23H38N7O17P3S)
H+ (C00080, H)
CO (C00237, CO)
Methyl-Co(III) corrinoid protein (C06020, C20H3CoN4R21)
Co(I) corrinoid protein (C06021, C19CoN4R21)

## Substrate-product pairs
CoA / Acetyl-CoA (RC00004)
Methyl-Co(III) corrinoid protein / Co(I) corrinoid protein (RC01144)
Acetyl-CoA / CO (RC02963)
Acetyl-CoA / Methyl-Co(III) corrinoid protein (RC02964)

## Modules
Reductive acetyl-CoA pathway (Wood-Ljungdahl pathway) (M00377)

## Enzymes
CO-methylating acetyl-CoA synthase (EC 2.3.1.169)

## Orthologs
acetyl-CoA synthase (acsB, K14138)

## Cross-references
RHEA: 45215
